EC 3.4.14.5: dipeptidyl-peptidase IV (BRENDA) (part 9 of 33)
Reaction: release of an N-terminal dipeptide, Xaa-Yaa-/-Zaa-, from a polypeptide, preferentially when Yaa is Pro, provided Zaa is neither Pro nor hydroxyproline
Inhibitors (-) in Homo sapiens: when assayed against L-Ala-L-Pro-p-nitroanilide or Gly-L-Pro-p-nitroanilide, the activity of DPP9 is not affected by the presence of reducing agents, such as 1 mM dithiothreitol or 18 mM beta-mercaptoethanol [Tang 2009]; ASP-8497 ((2S,4S)-4-fluoro-1-([[4-methyl-1-(methylsulfonyl)piperidin-4-yl]amino]acetyl)pyrrolidine-2-carbonitrile monofumarate, selective and competitive inhibitor of DPP-IV, ASP8497 is a DPP-IV inhibitor with long-acting antidiabetic effect that might be a potential agent for type 2 diabetes) [Matsuyama-Yokono 2008]; 1-[[(3-hydroxy-1-adamantyl)amino]acetyl]-2-cyano-(S)-pyrrolidine (vildagliptin, reversible inhibitor) [Jost 2009]; bis(4-acetamidophenyl) 1-(S)-prolylpyrrolidine-2(R,S)-phosphonate (AB-192, irreversible inhibitor) [Jost 2009]; 2-(3-aminopiperidin-1-yl)-1-but-2-yn-1-yl-4-cyano-N-(naphthalen-1-ylmethyl)-1H-imidazole-5-carboxamide [Eckhardt 2008]; 2-(3-aminopiperidin-1-yl)-1-but-2-yn-1-yl-N-(naphthalen-1-ylmethyl)-1H-imidazole-5-carboxamide [Eckhardt 2008]; 2-(3-aminopiperidin-1-yl)-1-but-2-yn-1-yl-N-methyl-N-(naphthalen-1-ylmethyl)-1H-imidazole-5-carboxamide [Eckhardt 2008]; 2-(3-aminopiperidin-1-yl)-1-but-2-yn-1-yl-N-methyl-N-[(3-methylisoquinolin-1-yl)methyl]-1H-imidazole-5-carboxamide [Eckhardt 2008]; 2-(3-aminopiperidin-1-yl)-1-but-2-yn-1-yl-N-[(3-methylisoquinolin-1-yl)methyl]-1H-imidazole-5-carboxamide [Eckhardt 2008]; 2-(3-aminopiperidin-1-yl)-3-but-2-yn-1-yl-5-(10,11-dihydrodibenzo[b,f][1,4]oxazepin-11-ylmethyl)-3,5-dihydro-4H-imidazo[4,5-d]pyridazin-4-one [Eckhardt 2008]; 2-(3-aminopiperidin-1-yl)-3-but-2-yn-1-yl-5-(2-oxo-2-phenylethyl)-3,5-dihydro-4H-imidazo[4,5-d]pyridazin-4-one [Eckhardt 2008]; 2-(3-aminopiperidin-1-yl)-3-but-2-yn-1-yl-5-(naphthalen-1-ylmethyl)-3,5-dihydro-4H-imidazo[4,5-c]pyridin-4-one [Eckhardt 2008]; 2-(3-aminopiperidin-1-yl)-3-but-2-yn-1-yl-5-(naphthalen-1-ylmethyl)-3,5-dihydro-4H-imidazo[4,5-d]pyridazin-4-one [Eckhardt 2008]; 2-(3-aminopiperidin-1-yl)-3-but-2-yn-1-yl-5-[(11R)-10,11-dihydrodibenzo[b,f][1,4]oxazepin-11-ylmethyl]-3,5-dihydro-4H-imidazo[4,5-d]pyridazin-4-one [Eckhardt 2008]; 2-(3-aminopiperidin-1-yl)-3-but-2-yn-1-yl-5-[(11S)-10,11-dihydrodibenzo[b,f][1,4]oxazepin-11-ylmethyl]-3,5-dihydro-4H-imidazo[4,5-d]pyridazin-4-one [Eckhardt 2008]; 2-(3-aminopiperidin-1-yl)-3-but-2-yn-1-yl-5-[(3-methylisoquinolin-1-yl)methyl]-3,5-dihydro-4H-imidazo[4,5-c]pyridin-4-one [Eckhardt 2008]; 2-(3-aminopiperidin-1-yl)-3-but-2-yn-1-yl-5-[(3-methylisoquinolin-1-yl)methyl]-3,5-dihydro-4H-imidazo[4,5-d]pyridazin-4-one [Eckhardt 2008]
Inhibitors (-) in Homo sapiens: 2-(3-aminopiperidin-1-yl)-3-but-2-yn-1-yl-5-[(4-methylquinazolin-2-yl)methyl]-3,5-dihydro-4H-imidazo[4,5-d]pyridazin-4-one [Eckhardt 2008]; 2-(3-aminopiperidin-1-yl)-3-but-2-yn-1-yl-5-[(6-methyl-1,3-benzoxazol-2-yl)methyl]-3,5-dihydro-4H-imidazo[4,5-d]pyridazin-4-one [Eckhardt 2008]; 2-(3-aminopiperidin-1-yl)-3-but-2-yn-1-yl-7-methoxy-5-(naphthalen-1-ylmethyl)-3,5-dihydro-4H-imidazo[4,5-d]pyridazin-4-one [Eckhardt 2008]; 2-(3-aminopiperidin-1-yl)-3-but-2-yn-1-yl-7-methoxy-5-[(3-methylisoquinolin-1-yl)methyl]-3,5-dihydro-4H-imidazo[4,5-d]pyridazin-4-one [Eckhardt 2008]; 2-(3-aminopiperidin-1-yl)-3-but-2-yn-1-yl-7-methyl-5-(naphthalen-1-ylmethyl)-3,5-dihydro-4H-imidazo[4,5-d]pyridazin-4-one [Eckhardt 2008]; 2-(3-aminopiperidin-1-yl)-3-but-2-yn-1-yl-7-methyl-5-[(3-methylisoquinolin-1-yl)methyl]-3,5-dihydro-4H-imidazo[4,5-d]pyridazin-4-one [Eckhardt 2008]; 2-(3-aminopiperidin-1-yl)-3-but-2-yn-1-yl-7-methyl-5-[(4-methylquinazolin-2-yl)methyl]-3,5-dihydro-4H-imidazo[4,5-d]pyridazin-4-one [Eckhardt 2008]; 2-(3-aminopiperidin-1-yl)-4-bromo-1-but-2-yn-1-yl-N-(naphthalen-1-ylmethyl)-1H-imidazole-5-carboxamide [Eckhardt 2008]; 2-(3-aminopiperidin-1-yl)-4-bromo-1-but-2-yn-1-yl-N-[(3-methylisoquinolin-1-yl)methyl]-1H-imidazole-5-carboxamide [Eckhardt 2008]; 2-[(2-aminoethyl)(methyl)amino]-3-but-2-yn-1-yl-5-[(4-methylquinazolin-2-yl)methyl]-3,5-dihydro-4H-imidazo[4,5-d]pyridazin-4-one [Eckhardt 2008]; 2-[(3R)-3-aminopiperidin-1-yl]-3-but-2-yn-1-yl-5-[(4-methylquinazolin-2-yl)methyl]-3,5-dihydro-4H-imidazo[4,5-d]pyridazin-4-one [Eckhardt 2008]; 2-[[(2S)-2-aminopropyl](methyl)amino]-3-but-2-yn-1-yl-5-[(4-methylquinazolin-2-yl)methyl]-3,5-dihydro-4H-imidazo[4,5-d]pyridazin-4-one [Eckhardt 2008]; 3-but-2-yn-1-yl-2-(1,4-diazepan-1-yl)-5-[(4-methylquinazolin-2-yl)methyl]-3,5-dihydro-4H-imidazo[4,5-d]pyridazin-4-one [Eckhardt 2008]; 4-[[2-(3-aminopiperidin-1-yl)-3-but-2-yn-1-yl-4-oxo-3,4-dihydro-5H-imidazo[4,5-d]pyridazin-5-yl]methyl]naphthalene-1-carbonitrile [Eckhardt 2008]; 5-(3-aminopiperidin-1-yl)-4-but-2-yn-1-yl-N-(naphthalen-1-ylmethyl)-4H-1,2,4-triazole-3-carboxamide [Eckhardt 2008]; 5-(3-aminopiperidin-1-yl)-4-but-2-yn-1-yl-N-[(3-methylisoquinolin-1-yl)methyl]-4H-1,2,4-triazole-3-carboxamide [Eckhardt 2008]; 8-(3-aminopiperidin-1-yl)-7-but-2-yn-1-yl-3-methyl-1-(naphthalen-1-ylmethyl)-3,7-dihydro-1H-purine-2,6-dione [Eckhardt 2008]; 8-(3-aminopiperidin-1-yl)-7-but-2-yn-1-yl-3-methyl-1-[(3-methylisoquinolin-1-yl)methyl]-3,7-dihydro-1H-purine-2,6-dione [Eckhardt 2008]
Inhibitors (-) in Homo sapiens: BI 1356 (proposed trade name ONDERO, highly potent and selective DPP-4 inhibitor) [Eckhardt 2008]; (1R)-1-(4-bromophenyl)-2-(2,5-difluorophenyl)ethanamine [Liang 2008]; (1R)-1-[4-(3-chloropyridin-4-yl)phenyl]-2-(2,5-difluorophenyl)ethanamine [Liang 2008]; (1R)-2-(2,5-difluorophenyl)-1-(4-pyridin-4-ylphenyl)ethanamine [Liang 2008]; (2R)-1-(2-fluorophenyl)-4-oxo-4-[3-(trifluoromethyl)-5,6-dihydro[1,2,4]triazolo[4,3-a]pyrazin-7(8H)-yl]butan-2-amine [Liang 2008]; (2R,3R)-1-(2,5-difluorophenyl)-3-[3-[4-(trifluoromethoxy)phenyl]-1,2,4-oxadiazol-5-yl]butan-2-amine [Liang 2008]; (2R,3R)-3-[3-(2,4-dichlorophenyl)-1,2,4-oxadiazol-5-yl]-1-(2,4,5-trifluorophenyl)butan-2-amine [Liang 2008]; (2R,3R)-3-[3-[2-chloro-4-(methylsulfonyl)phenyl]-1,2,4-oxadiazol-5-yl]-1-(2,4,5-trifluorophenyl)butan-2-amine [Liang 2008]; (2S)-1-[(3S)-3-fluoropyrrolidin-1-yl]-1,4-dioxo-4-(1,3-thiazolidin-3-yl)butan-2-amine [Liang 2008]; (2S,3S)-1-oxo-1-pyrrolidin-1-yl-3-[3-[4-(trifluoromethoxy)phenyl]-1,2,4-oxadiazol-5-yl]butan-2-amine [Liang 2008]; (2S,3S)-1-[(3S)-3-fluoropyrrolidin-1-yl]-1-oxo-3-(4-pyridin-4-ylphenyl)butan-2-amine [Liang 2008]; (2S,3S)-3-[3-(2,4-dichlorophenyl)-1,2,4-oxadiazol-5-yl]-1-[(3S)-3-fluoropyrrolidin-1-yl]-1-oxobutan-2-amine [Liang 2008]; (2S,3S)-3-[3-[2-chloro-4-(methylsulfonyl)phenyl]-1,2,4-oxadiazol-5-yl]-1-[(3S)-3-fluoropyrrolidin-1-yl]-1-oxobutan-2-amine [Liang 2008]; (2S,3S)-3-[4-(3-chloropyridin-4-yl)phenyl]-1-[(3S)-3-fluoropyrrolidin-1-yl]-1-oxobutan-2-amine [Liang 2008]; (3R)-3-amino-4-(2,5-difluorophenyl)-1-(3-methyl-1,2,4-oxadiazol-5-yl)butan-1-one [Liang 2008]; (3R)-4-[(3R)-3-amino-4-(2-fluorophenyl)butanoyl]-3-(2,2,2-trifluoroethyl)-1,4-diazepan-2-one [Liang 2008]; (3R)-4-[(3R)-3-amino-4-(2-fluorophenyl)butanoyl]-3-methyl-1,4-diazepan-2-one [Liang 2008]; (3R)-4-[(3S)-3-amino-4-(2-oxopiperidin-1-yl)butanoyl]-3-(2,2,2-trifluoroethyl)-1,4-diazepan-2-one [Liang 2008]; (3R)-4-[(3S)-3-amino-4-(2-oxopiperidin-1-yl)butanoyl]-3-methyl-1,4-diazepan-2-one [Liang 2008]; (3S)-3-amino-4-[(3S)-3-fluoropyrrolidin-1-yl]-1-(3-methyl-1,2,4-oxadiazol-5-yl)-4-oxobutan-1-one [Liang 2008]; 1-[(2S)-2-amino-4-oxo-4-[3-(trifluoromethyl)-5,6-dihydro[1,2,4]triazolo[4,3-a]pyrazin-7(8H)-yl]butyl]piperidin-2-one [Liang 2008]; 4'-[(1R)-1-amino-2-(2,5-difluorophenyl)ethyl]biphenyl-3-carboxamide [Liang 2008]; [(2S)-1-[(3R)-3-amino-4-(2,5-difluorophenyl)butanoyl]pyrrolidin-2-yl]methanol [Liang 2008]; [(2S)-1-[(3S)-3-amino-4-[(3S)-3-fluoropyrrolidin-1-yl]-4-oxobutanoyl]pyrrolidin-2-yl]methanol [Liang 2008]
Inhibitors (-) in Homo sapiens: (2R)-4-(1,4-diazepan-1-yl)-4-oxo-1-(2,4,5-trifluorophenyl)butan-2-amine [Ahn 2008]; (2R)-4-(4-acetyl-1,4-diazepan-1-yl)-4-oxo-1-(2,4,5-trifluorophenyl)butan-2-amine [Ahn 2008]; (2R)-4-(4-benzyl-1,4-diazepan-1-yl)-4-oxo-1-(2,4,5-trifluorophenyl)butan-2-amine [Ahn 2008]; (2R)-4-(4-ethyl-1,4-diazepan-1-yl)-4-oxo-1-(2,4,5-trifluorophenyl)butan-2-amine [Ahn 2008]; (2R)-4-oxo-4-(4-pyrazin-2-yl-1,4-diazepan-1-yl)-1-(2,4,5-trifluorophenyl)butan-2-amine [Ahn 2008]; (2R)-4-oxo-4-(4-pyrimidin-2-yl-1,4-diazepan-1-yl)-1-(2,4,5-trifluorophenyl)butan-2-amine [Ahn 2008]; (2R)-4-oxo-4-[4-(phenylcarbonyl)-1,4-diazepan-1-yl]-1-(2,4,5-trifluorophenyl)butan-2-amine [Ahn 2008]; (2R)-4-oxo-4-[4-(pyridin-3-ylcarbonyl)-1,4-diazepan-1-yl]-1-(2,4,5-trifluorophenyl)butan-2-amine [Ahn 2008]; (2R)-4-[4-(1,3-benzodioxol-5-ylcarbonyl)-1,4-diazepan-1-yl]-4-oxo-1-(2,4,5-trifluorophenyl)butan-2-amine hydrochloride [Ahn 2008]; (2R)-4-[4-(methylsulfonyl)-1,4-diazepan-1-yl]-4-oxo-1-(2,4,5-trifluorophenyl)butan-2-amine [Ahn 2008]; (2R)-4-[4-[(4-methylphenyl)sulfonyl]-1,4-diazepan-1-yl]-4-oxo-1-(2,4,5-trifluorophenyl)butan-2-amine [Ahn 2008]; (2R)-4-[4-[(4-methylpiperazin-1-yl)carbonyl]-1,4-diazepan-1-yl]-4-oxo-1-(2,4,5-trifluorophenyl)butan-2-amine [Ahn 2008]; (2R)-4-[4-[(4-nitrophenyl)sulfonyl]-1,4-diazepan-1-yl]-4-oxo-1-(2,4,5-trifluorophenyl)butan-2-amine [Ahn 2008]; 3-([4-[(3R)-3-amino-4-(2,4,5-trifluorophenyl)butanoyl]-1,4-diazepan-1-yl]carbonyl)benzoic acid [Ahn 2008]; 4-([4-[(3R)-3-amino-4-(2,4,5-trifluorophenyl)butanoyl]-1,4-diazepan-1-yl]carbonyl)benzamide [Ahn 2008]; 4-([4-[(3R)-3-amino-4-(2,4,5-trifluorophenyl)butanoyl]-1,4-diazepan-1-yl]carbonyl)benzenesulfonamide [Ahn 2008]; 4-([4-[(3R)-3-amino-4-(2,4,5-trifluorophenyl)butanoyl]-1,4-diazepan-1-yl]carbonyl)benzoic acid [Ahn 2008]; 4-([4-[(3R)-3-amino-4-(2,4,5-trifluorophenyl)butanoyl]-1,4-diazepan-1-yl]sulfonyl)benzoic acid [Ahn 2008]; 4-[(3R)-3-amino-4-(2,4,5-trifluorophenyl)butanoyl]-N-(4-methylphenyl)-1,4-diazepane-1-carboxamide [Ahn 2008]; 4-[(3R)-3-amino-4-(2,4,5-trifluorophenyl)butanoyl]-N-phenyl-1,4-diazepane-1-carboxamide [Ahn 2008]; 5-([4-[(3R)-3-amino-4-(2,4,5-trifluorophenyl)butanoyl]-1,4-diazepan-1-yl]carbonyl)pyridine-2-carboxylic acid [Ahn 2008]; 5-([4-[(3R)-3-amino-4-(2,4,5-trifluorophenyl)butanoyl]-1,4-diazepan-1-yl]carbonyl)pyridine-3-carboxylic acid [Ahn 2008]; 5-([4-[(3R)-3-amino-4-(2,4,5-trifluorophenyl)butanoyl]-1,4-diazepan-1-yl]carbonyl)tetrahydrofuran-2-carboxylic acid [Ahn 2008]
Inhibitors (-) in Homo sapiens: benzyl 4-[(3R)-3-amino-4-(2,4,5-trifluorophenyl)butanoyl]-1,4-diazepane-1-carboxylate [Ahn 2008]; sitagliptin (MK-0431) [Ahn 2008, Fukushima 2008b, Wang 2009]; (1S,3S,5S)-2-[(2S)-2-amino-2-[(1R,3S,5S)-3-hydroxytricyclo[3.3.1.13,7]dec-1-yl]acetyl]-2-azabicyclo[3.1.0]hexane-3-carbonitrile [Ammirati 2009]; (2R)-4-oxo-4-[3-(trifluoromethyl)-5,6-dihydro[1,2,4]triazolo[4,3-a]pyrazin-7(8H)-yl]-1-(2,4,5-trifluorophenyl)butan-2-amine [Ammirati 2009, Gwaltney 2008]; (2S)-1-([[(1R,3S,5S)-3-hydroxytricyclo[3.3.1.13,7]dec-1-yl]amino]acetyl)pyrrolidine-2-carbonitrile [Ammirati 2009]; (2S,3S)-3-methyl-1-oxo-1-(1,3-thiazolidin-3-yl)pentan-2-amine [Ammirati 2009]; (3,3-difluoro-pyrrolidin-1-yl)-[(2S,4R)-(4-(4-pyrimidin-2-yl-piperazin-1-yl)-pyrrolidin)-2-yl]-methanone [Ammirati 2009]; (3,3-difluoro-pyrrolidin-1-yl)-[(2S,4S)-(4-(4-pyrimidin-2-yl)-piperazin-1-yl)-pyrrolidin-2-yl]-methanone (PF-00734200, potent, selective, orally active dipeptidyl peptidase IV inhibitor) [Ammirati 2009]; 1-[(3R,5S)-5-[(3,3-difluoropyrrolidin-1-yl)carbonyl]pyrrolidin-3-yl]-4-[5-(trifluoromethyl)pyridin-2-yl]piperazine [Ammirati 2009]; 2-(4-[(3R,5S)-5-[(3,3,4,4-tetrafluoropyrrolidin-1-yl)carbonyl]pyrrolidin-3-yl]piperazin-1-yl)pyrimidine [Ammirati 2009]; 2-(4-[(3R,5S)-5-[(3,3-difluoroazetidin-1-yl)carbonyl]pyrrolidin-3-yl]piperazin-1-yl)pyrimidine [Ammirati 2009]; 2-(4-[(3R,5S)-5-[(3,3-difluoropyrrolidin-1-yl)carbonyl]pyrrolidin-3-yl]piperazin-1-yl)-1,3-benzoxazole [Ammirati 2009]; 2-(4-[(3R,5S)-5-[(3,3-difluoropyrrolidin-1-yl)carbonyl]pyrrolidin-3-yl]piperazin-1-yl)pyrazine [Ammirati 2009]; 2-(4-[(3R,5S)-5-[(3,3-difluoropyrrolidin-1-yl)carbonyl]pyrrolidin-3-yl]piperazin-1-yl)pyridine-3-carbonitrile [Ammirati 2009]; 2-(4-[(3R,5S)-5-[(3,3-difluoropyrrolidin-1-yl)carbonyl]pyrrolidin-3-yl]piperazin-1-yl)pyrimidine [Ammirati 2009]; 2-(4-[(3R,5S)-5-[(3,3-difluoropyrrolidin-1-yl)carbonyl]pyrrolidin-3-yl]piperazin-1-yl)[1,3]oxazolo[5,4-b]pyridine [Ammirati 2009]; 2-(4-[(3R,5S)-5-[(3-fluoroazetidin-1-yl)carbonyl]pyrrolidin-3-yl]piperazin-1-yl)pyrimidine [Ammirati 2009]; 2-([6-[(3R)-3-aminopiperidin-1-yl]-3-methyl-2,4-dioxo-3,4-dihydropyrimidin-1(2H)-yl]methyl)benzonitrile [Ammirati 2009]; 2-[4-[(3R,5S)-5-(azetidin-1-ylcarbonyl)pyrrolidin-3-yl]piperazin-1-yl]pyrimidine [Ammirati 2009]; 2-[4-[(3R,5S)-5-(pyrrolidin-1-ylcarbonyl)pyrrolidin-3-yl]piperazin-1-yl]pyrimidine [Ammirati 2009]; 2-[4-[(3R,5S)-5-[[(3R)-3-fluoropyrrolidin-1-yl]carbonyl]pyrrolidin-3-yl]piperazin-1-yl]pyrimidine [Ammirati 2009]
Inhibitors (-) in Homo sapiens: 2-[4-[(3R,5S)-5-[[(3R,4R)-3,4-difluoropyrrolidin-1-yl]carbonyl]pyrrolidin-3-yl]piperazin-1-yl]pyrimidine [Ammirati 2009]; 2-[4-[(3R,5S)-5-[[(3R,4S)-3,4-difluoropyrrolidin-1-yl]carbonyl]pyrrolidin-3-yl]piperazin-1-yl]pyrimidine [Ammirati 2009]; 2-[4-[(3R,5S)-5-[[(3S)-3-fluoropyrrolidin-1-yl]carbonyl]pyrrolidin-3-yl]piperazin-1-yl]pyrimidine [Ammirati 2009]; 1-cyclohexyl-2-oxo-2-(1,3-thiazolidin-3-yl)ethanaminium 2,2,2-trifluoro-1-oxoethanide [Hu 2009]; 2-ethoxy-4-[2-(methylsulfanyl)ethyl]-1,3,2-oxazaphospholidine 2-sulfide [Hu 2009]; 4-[2-(methylsulfanyl)ethyl]-2-phenoxy-1,3,2-oxazaphospholidine 2-sulfide [Hu 2009]; (2R,4R)-4-fluoro-1-(3-methyl-D-valyl)pyrrolidine-2-carbonitrile [Fukushima 2008b]; (2R,4R)-4-fluoro-1-(3-methyl-L-valyl)pyrrolidine-2-carbonitrile [Fukushima 2008b]; (2R,4S)-4-fluoro-1-(3-methyl-D-valyl)pyrrolidine-2-carbonitrile [Fukushima 2008b]; (2R,4S)-4-fluoro-1-(3-methyl-L-valyl)pyrrolidine-2-carbonitrile [Fukushima 2008b]; (2S,4R)-4-fluoro-1-(3-methyl-D-valyl)pyrrolidine-2-carbonitrile [Fukushima 2008b]; (2S,4R)-4-fluoro-1-(3-methyl-L-valyl)pyrrolidine-2-carbonitrile [Fukushima 2008b]; (2S,4S)-1-((2S)-2-amino-3-methylpentanoyl)-4-fluoropyrrolidine-2-carbonitrile [Fukushima 2008b]; (2S,4S)-1-(O-benzyl-L-threonyl)-4-fluoropyrrolidine-2-carbonitrile [Fukushima 2008b]; (2S,4S)-1-L-alloisoleucyl-4-fluoropyrrolidine-2-carbonitrile [Fukushima 2008b]; (2S,4S)-1-[(2S)-2-amino-2-cyclohexylacetyl]-4-fluoropyrrolidine-2-carbonitrile [Fukushima 2008b]; (2S,4S)-1-[O-(tert-butyl)-L-threonyl]-4-fluoropyrrolidine-2-carbonitrile [Fukushima 2008b]; (2S,4S)-1-[[(3S)-6,7-dimethoxy-1,2,3,4-tetrahydroisoquinolin-3-yl]carbonyl]-4-fluoropyrrolidine-2-carbonitrile [Fukushima 2008b]; (2S,4S)-4-fluoro-1-(3-methyl-D-valyl)pyrrolidine-2-carbonitrile [Fukushima 2008b]; (2S,4S)-4-fluoro-1-(3-methyl-L-valyl)pyrrolidine-2-carbonitrile [Fukushima 2008b]; (2S,4S)-4-fluoro-1-(N-methyl-L-isoleucyl)pyrrolidine-2-carbonitrile [Fukushima 2008b]; (2S,4S)-4-fluoro-1-(O-methyl-L-threonyl)pyrrolidine-2-carbonitrile [Fukushima 2008b]; (2S,4S)-4-fluoro-1-L-valyl-pyrrolidine-2-carbonitrile [Fukushima 2008b]; (2S,4S)-4-fluoro-1-[(2S)-pyrrolidin-2-ylcarbonyl]pyrrolidine-2-carbonitrile [Fukushima 2008b]; (2S,4S)-4-fluoro-1-[(3S)-1,2,3,4-tetrahydroisoquinolin-3-ylcarbonyl]pyrrolidine-2-carbonitrile [Fukushima 2008b]; (2S,4S)-4-fluoro-1-[[(3S)-7-hydroxy-1,2,3,4-tetrahydroisoquinolin-3-yl]carbonyl]pyrrolidine-2-carbonitrile [Fukushima 2008b]; (2S,4S)-4-fluoro-1-[[(3S)-7-methoxy-1,2,3,4-tetrahydroisoquinolin-3-yl]carbonyl]pyrrolidine-2-carbonitrile [Fukushima 2008b]
Inhibitors (-) in Homo sapiens: 2-[[(3S)-3-[[(2S,4S)-2-cyano-4-fluoropyrrolidin-1-yl]carbonyl]-1,2,3,4-tetrahydroisoquinolin-7-yl]oxy]acetamide [Fukushima 2008b]; benzyl 6-([5-[(2S,4S)-2-cyano-4-fluoropyrrolidin-1-yl]-(4S)-4-amino-5-oxopentanoyl]amino)hexanoate [Fukushima 2008b]; benzyl [(5S)-5-amino-6-[(2S,4S)-2-cyano-4-fluoropyrrolidin-1-yl]-6-oxohexyl]carbamate [Fukushima 2008b]; saxagliptin (BMS-477118) [Fukushima 2008b]; vildagliptin (NVP-LAF237) [Fukushima 2008b]; alogliptin (highly selective dipeptidyl peptidase-4 inhibitor, at single doses up to 800 mg alogliptin the mean peak DPP-4 inhibition ranges from 93% to 99% and mean inhibition at 24 hours after dosing ranges from 74% to 97%) [Christopher 2008]; AMG-222 (ALS-2-0426) [Gupta 2009a]; ARI-2243 [Gupta 2009a]; ASP8497 [Gupta 2009a]; Bl-1356 (ondero or linagliptin, competitive, reversible, and long-lasting inhibition) [Gupta 2009a]; BMS-477118 (saxagliptin, the proprietary name is Onglyza, covalently bound and reversible inhibitor) [Gupta 2009a]; BMS-686117 [Gupta 2009a]; CR-14025 [Gupta 2009a]; des-fluoro-sitagliptin (sitagliptin analogue, reversible inhibition) [Gupta 2009a]; DP-893 (reversible inhibition) [Gupta 2009a]; E-3024 [Gupta 2009a]; ER-319711-15 [Gupta 2009a]; GRC 8200 (melogliptin) [Gupta 2009a]; GSK-823093C (denagliptin) [Gupta 2009a]; GW-1853 [Gupta 2009a]; IP-10.C8 [Gupta 2009a]; K-579 (reversibile and long-lasting inhibition) [Gupta 2009a]; KRP-104 [Gupta 2009a]; LAF-237 (vildagliptin, potent, selective DPP IV inhibitor, the proprietary name is Galvus, covalently bound and reversible inhibitor) [Gupta 2009a]; LC-150444 (reversible inhibition) [Gupta 2009a]; LY-2463665 (reversible inhibition) [Gupta 2009a]; MK-0431 (sitagliptin, potent, selective DPP IV inhibitor, the proprietary name is Januvia, reversible and long-lasting inhibition) [Gupta 2009a]; MP-513 (IDDBCP161883) [Gupta 2009a]; NVP DPP728 (slow-binding inhibitor) [Gupta 2009a]; P32/P98 (isoleucine thiazolidide DPPIV, reversible inhibition) [Gupta 2009a]; PHX-1149 (dutogliptin tartrate, reversible inhibition) [Gupta 2009a]; PSN-9301 (P93/01, reversible inhibition, short acting) [Gupta 2009a]; PT-630 [Gupta 2009a]; R-1438 (aminomethylpyridine derivate) [Gupta 2009a]; R-1579 (carmegliptin, reversible inhibition) [Gupta 2009a]; RO-0730699 [Gupta 2009a]; S-40010 [Gupta 2009a]; SK-0403 [Gupta 2009a]; SSR-162369 (reversibile and long-lasting inhibition) [Gupta 2009a]; SYR-322 (2-[[6-[(3R)-3-amino-1-piperidinyl]-3,4-dihydro-3-methyl-2,4-dioxo-1(2H)-pyrimidinyl]methyl]benzonitrile monobenzoate, also called alogliptin or TAK-322, reversible inhibition) [Gupta 2009a]
Inhibitors (-) in Homo sapiens: TAK-100 [Gupta 2009a]; TRC-XXXX [Gupta 2009a]; (1S,2R,5S)-5-[3-(trifluoromethyl)-5,6-dihydro[1,2,4]triazolo[4,3-a]pyrazin-7(8H)-yl]-2-(2,4,5-trifluorophenyl)cyclohexanamine [Pei 2008]; (2R)-1-[8-(trifluoromethyl)bis[1,2,4]triazolo[4,3-a:3',4'-c]pyrazin-3-yl]-3-(2,4,5-trifluorophenyl)propan-2-amine [Pei 2008]; (2R)-1-[9-(trifluoromethyl)-5,6-dihydro[1,2,4]triazolo[4',3':1,2]pyrido[3,4-d]pyrimidin-3-yl]-3-(2,4,5-trifluorophenyl)propan-2-amine [Pei 2008]; (2R)-4-oxo-4-[3-(trifluoromethyl)-5,6-dihydro[1,2,4]triazolo[4,3-a]pyrazin-7(8H)-yl]-1-(2,4,5-trifluorophenyl)butan-2-amine (sitagliptin) [Pei 2008]; (2R)-4-[(2R)-2-benzylpiperazin-1-yl]-4-oxo-1-(2,4,5-trifluorophenyl)butan-2-amine [Pei 2008]; (2R)-4-[1,4-dimethyl-2-(trifluoromethyl)-1,4,6,7-tetrahydro-5H-imidazo[4,5-c]pyridin-5-yl]-4-oxo-1-(2,4,5-trifluorophenyl)butan-2-amine [Pei 2008]; (2R)-4-[4-(4-fluorobenzyl)-1-methyl-2-(trifluoromethyl)-1,4,6,7-tetrahydro-5H-imidazo[4,5-c]pyridin-5-yl]-4-oxo-1-(2,4,5-trifluorophenyl)butan-2-amine [Pei 2008]; (2R)-4-[8-(4-fluorobenzyl)-2-(trifluoromethyl)-5,6-dihydro[1,2,4]triazolo[1,5-a]pyrazin-7(8H)-yl]-4-oxo-1-(2,4,5-trifluorophenyl)butan-2-amine [Pei 2008]; (2R)-4-[8-(4-fluorobenzyl)-3-(trifluoromethyl)-5,6-dihydro[1,2,4]triazolo[4,3-a]pyrazin-7(8H)-yl]-4-oxo-1-(2,4,5-trifluorophenyl)butan-2-amine [Pei 2008]; (2R)-4-[8-methyl-2-(trifluoromethyl)-5,6-dihydro[1,2,4]triazolo[1,5-a]pyrazin-7(8H)-yl]-4-oxo-1-(2,4,5-trifluorophenyl)butan-2-amine [Pei 2008]; (2R)-4-[8-methyl-3-(trifluoromethyl)-5,6-dihydro[1,2,4]triazolo[4,3-a]pyrazin-7(8H)-yl]-4-oxo-1-(2,4,5-trifluorophenyl)butan-2-amine [Pei 2008]; (2R,3S,5R)-5-[2-(trifluoromethyl)-5,6-dihydro[1,2,4]triazolo[1,5-a]pyrazin-7(8H)-yl]-2-(2,4,5-trifluorophenyl)tetrahydro-2H-pyran-3-amine [Pei 2008]; (2S)-1-([(2S,4S)-4-[(3-chloro-4-cyanophenyl)amino]pyrrolidin-2-yl]carbonyl)pyrrolidine-2-carbonitrile [Pei 2008]; (2S)-1-[(2S,3S)-2-amino-3-methylpentanoyl]pyrrolidine-2-carbonitrile [Pei 2008]; (2S)-1-[[(1R,3S,5R,7R)-tricyclo[3.3.1.13,7]dec-2-ylamino]acetyl]pyrrolidine-2-carbonitrile [Pei 2008]; (2S)-1-[[(1R,5R)-tricyclo[3.3.1.13,7]dec-2-ylamino]acetyl]pyrrolidine-2-carbonitrile [Pei 2008]; (2S)-1-[[(3R,4R)-4-amino-1-(4-cyano-3-methylbenzyl)pyrrolidin-3-yl]carbonyl]pyrrolidine-2-carbonitrile [Pei 2008]; (2S)-2-[4-[([1-[(3R)-3-amino-4-(2,5-difluorophenyl)butanoyl]-L-prolyl]amino)methyl]phenoxy]-3-methylbutanoic acid [Pei 2008]; (2S,3S)-3-amino-4-(3,3-difluoropyrrolidin-1-yl)-N,N-dimethyl-4-oxo-2-(4-[1,2,4]triazolo[1,5-a]pyridin-6-ylphenyl)butanamide [Pei 2008]
Inhibitors (-) in Homo sapiens: (2S,3S)-3-amino-4-(3,3-difluoropyrrolidin-1-yl)-N,N-dimethyl-4-oxo-2-(trans-4-[1,2,4]triazolo[1,5-a]pyridin-6-ylcyclohexyl)butanamide [Pei 2008]; (2S,3S)-3-methyl-1-oxo-1-pyrrolidin-1-ylpentan-2-amine [Pei 2008]; (2S,3S)-9,10-dimethoxy-3-(3-methylphenyl)-1,3,4,6,7,11b-hexahydro-2H-pyrido[2,1-a]isoquinolin-2-amine [Pei 2008]; (3R)-4-[(3R)-3-amino-4-(2,4,5-trifluorophenyl)butanoyl]-3-(2,2,2-trifluoroethyl)-1,4-diazepan-2-one [Pei 2008]; (3R,4R)-1-(3-methyl[1,2,4]triazolo[4,3-b]pyridazin-6-yl)-4-(2,4,5-trifluorophenyl)piperidin-3-amine [Pei 2008]; (3R,4S)-1-[4-[3-(methylsulfonyl)phenyl]-1,3,5-triazin-2-yl]-4-(2,4,5-trifluorophenyl)pyrrolidin-3-amine [Pei 2008]; (3R,6S)-4-[(3R)-3-amino-4-(2,4,5-trifluorophenyl)butanoyl]-3,6-dimethyl-1,4-diazepan-2-one [Pei 2008]; (3S)-1-[6-[(3R,4R)-3-amino-4-(2,4,5-trifluorophenyl)piperidin-1-yl]pyrimidin-4-yl]pyrrolidin-3-ol [Pei 2008]; (7R,8R)-2-methyl-7-(2,4,5-trifluorophenyl)-6,7,8,9-tetrahydropyrido[3',2':4,5]imidazo[1,2-a]pyridin-8-amine [Pei 2008]; 1-(3-methyl-1,2,4-thiadiazol-5-yl)-4-[[(2S,3S,5S)-2-methyl-5-(1,3-thiazolidin-3-ylcarbonyl)pyrrolidin-3-yl]carbonyl]piperazine [Pei 2008]; 1-[(3R)-3-amino-4-phenylbutanoyl]-N-[5-chloro-2-[2-(cyclopropylamino)-2-oxoethoxy]benzyl]-L-prolinamide [Pei 2008, Gwaltney 2008]; 1-[(3S,4S)-4-amino-1-[4-(3,3-difluoropyrrolidin-1-yl)-1,3,5-triazin-2-yl]pyrrolidin-3-yl]-4,4-difluoropiperidin-2-one [Pei 2008]; 1-[(3S,5S)-5-(1,3-thiazolidin-3-ylcarbonyl)pyrrolidin-3-yl]-4-[4-(trifluoromethyl)pyridin-2-yl]piperazine [Pei 2008]; 2-(3-but-2-yn-1-yl-4-oxo-2-piperazin-1-yl-3,4-dihydro-5H-imidazo[4,5-d]pyridazin-5-yl)benzonitrile [Pei 2008]; 2-([2-[(1R,3S)-3-aminocyclohexyl]-5-benzyl-4-oxo-4,5-dihydro-3H-imidazo[4,5-c]pyridin-3-yl]methyl)benzonitrile [Pei 2008]; 2-([2-[(3R)-3-aminopiperidin-1-yl]-6-fluoro-4-oxoquinazolin-3(4H)-yl]methyl)benzonitrile [Pei 2008]; 2-[(7-but-2-yn-1-yl-2-methoxy-6-oxo-8-piperazin-1-yl-6,7-dihydro-1H-purin-1-yl)methyl]benzonitrile [Pei 2008]; 2-[[2-(3-aminopiperidin-1-yl)-5,6-dimethyl-4,7-dioxo-4,5,6,7-tetrahydro-1H-imidazo[4,5-d]pyridazin-1-yl]methyl]benzonitrile [Pei 2008]; 2-[[2-(3-aminopiperidin-1-yl)-5-methyl-4,6-dioxo-5,6-dihydropyrrolo[3,4-d]imidazol-1(4H)-yl]methyl]benzonitrile [Pei 2008]; 3-(aminomethyl)-4-(2,4-dichlorophenyl)-7,8-dimethoxy-5H-indeno[1,2-b]pyridin-2-amine [Pei 2008]; 3-but-2-yn-1-yl-5-methyl-2-piperazin-1-yl-3,5-dihydro-4H-imidazo[4,5-d]pyridazin-4-one [Pei 2008]; 3-butyl-9,10-dimethoxy-1,3,4,6,7,11b-hexahydro-2H-pyrido[2,1-a]isoquinolin-2-amine [Pei 2008]
Inhibitors (-) in Homo sapiens: 3-[6-[(3R,4R)-3-amino-4-(2,4,5-trifluorophenyl)piperidin-1-yl]pyrimidin-4-yl]phenyl methanesulfonate [Pei 2008]; 4-([1-[(2-oxo-2-thiophen-3-ylethyl)amino]cyclopentyl]methoxy)benzamide [Pei 2008]; 4-[[(2R,5S)-5-[[(2S)-2-cyanopyrrolidin-1-yl]carbonyl]pyrrolidin-2-yl]methoxy]-3-(1-methylethyl)benzoic acid [Pei 2008]; 5-(aminomethyl)-6-(1,3-benzodioxol-5-yl)-2-phenylpyrimidin-4-amine [Pei 2008]; 5-(aminomethyl)-6-(2,4-dichlorophenyl)-2-(3,5-dimethoxyphenyl)pyrimidin-4-amine [Pei 2008]; 5-(aminomethyl)-6-(2,4-dichlorophenyl)-2-phenylpyrimidin-4-amine [Pei 2008, Boehringer 2010]; 6-(aminomethyl)-5-(2,4-dichlorophenyl)[1,2,4]triazolo[1,5-a]pyrimidin-7-amine [Pei 2008]; 6-{[2-({2-[(2S)-2-cyanopyrrolidin-1-yl]-2-oxoethyl}amino)ethyl]amino}pyridine-3-carbonitrile [Pei 2008]; 7-benzyl-3-methyl-8-piperazin-1-yl-3,7-dihydro-1H-purine-2,6-dione [Pei 2008, Gwaltney 2008]; 7-[(2E)-but-2-en-1-yl]-8-(3,3-dimethylpiperazin-1-yl)-3-methyl-1-(2-oxo-2-phenylethyl)-3,7-dihydro-1H-purine-2,6-dione [Pei 2008]; 7-[(3R,4R)-3-amino-4-(2,4,5-trifluorophenyl)piperidin-1-yl]-2H-pyrimido[1,2-b]pyridazin-2-one [Pei 2008]; 8-[(3R)-3-aminopiperidin-1-yl]-3-methyl-7-(3-methylbut-2-en-1-yl)-1-(2-oxo-2-phenylethyl)-3,7-dihydro-1H-purine-2,6-dione [Pei 2008]; N-([(3S,5S)-5-[(3,3-difluoropyrrolidin-1-yl)carbonyl]pyrrolidin-3-yl]methyl)-3-[(4-methyl-1,3-thiazol-2-yl)sulfamoyl]benzamide [Pei 2008]; N-[3-[(2-[4-[(2S)-2-amino-3-phenylpropyl]-3-benzylpiperazin-1-yl]ethyl)amino]phenyl]methanesulfonamide [Pei 2008]; N-[[(3S,5S)-5-(1,3-thiazolidin-3-ylcarbonyl)pyrrolidin-3-yl]methyl]-1,3-thiazole-4-carboxamide [Pei 2008]; vildagliptin (LAF-237) [Pei 2008, Wang 2009]; alogliptin (synonyms are alogliptin benzoate, SYR-085, SYR-322, SYR-619, SYR-11792, SYR-110085A, SYR-111791, or TAK-322, highly potent and selective dipeptidyl peptidase-IV inhibitor for the treatment of type 2 diabetes, non-covalent inhibitor of DPP-IV with selectivity of more than 10000fold over other proteases including tryptase, DPP-2, DPP-8, DPP-9, fibroblast activation protein/seprase and prolyl endopeptidase) [Deacon 2008b]; (2R)-1-(2,5-difluorophenyl)-4-oxo-4-[3-(trifluoromethyl)-5,6-dihydro[1,2,4]triazolo[4,3-a]pyrazin-7(8H)-yl]butan-2-amine [Gwaltney 2008]; (2R)-1-(3,4-difluorophenyl)-4-(3-ethyl-5,6-dihydro[1,2,4]triazolo[4,3-a]pyrazin-7(8H)-yl)-4-oxobutan-2-amine [Gwaltney 2008]; (2R)-1-(3,4-difluorophenyl)-4-oxo-4-[3-(trifluoromethyl)-5,6-dihydro[1,2,4]triazolo[4,3-a]pyrazin-7(8H)-yl]butan-2-amine [Gwaltney 2008]
Inhibitors (-) in Homo sapiens: (2S)-1-[(2S)-2-amino-3,3-dimethylbutanoyl]pyrrolidine-2-carbonitrile [Gwaltney 2008]; (2S)-1-[([2-[(5-nitropyridin-2-yl)amino]ethyl]amino)acetyl]pyrrolidine-2-carbonitrile [Gwaltney 2008]; (2S)-1-[3-([2-[(5-nitropyridin-2-yl)amino]ethyl]amino)propanoyl]pyrrolidine-2-carbonitrile [Gwaltney 2008]; (2S)-3-methyl-1-oxo-1-pyrrolidin-1-ylbutan-2-amine [Gwaltney 2008]; (2S,3S)-2-amino-3-methyl-1-(thiazolidin-3-yl)pentan-1-one [Gwaltney 2008]; 2-([2-[(3R)-3-aminopiperidin-1-yl]-6-bromo-4-oxoquinazolin-3(4H)-yl]methyl)benzonitrile [Gwaltney 2008]; 2-([2-[(3R)-3-aminopiperidin-1-yl]-6-fluoro-4-oxoquinazolin-3(4H)-yl]methyl)benzonitrile (Syrrx106124) [Gwaltney 2008]; 2-([6-[(3R)-3-aminopiperidin-1-yl]-3-methyl-2,4-dioxo-3,4-dihydropyrimidin-1(2H)-yl]methyl)benzonitrile (SYR322, alogliptin) [Gwaltney 2008]; 2-[(3R)-4-[(3R)-3-amino-4-(2-fluorophenyl)butanoyl]-3-benzylpiperazin-1-yl]-N-[3-[(methylsulfonyl)amino]phenyl]acetamide [Gwaltney 2008]; 2-[4-[(2S)-2-amino-3-phenylpropyl]-3-benzylpiperazin-1-yl]-N-[3-[(methylsulfonyl)amino]phenyl]acetamide [Gwaltney 2008]; 2-[[2-(3-aminopiperidin-1-yl)-4-oxoquinazolin-3(4H)-yl]methyl]benzonitrile [Gwaltney 2008]; 8-[(3R)-3-aminopiperidin-1-yl]-7-but-2-yn-1-yl-3-methyl-1-[(4-methylquinazolin-2-yl)methyl]-3,7-dihydro-1H-purine-2,6-dione (linagliptin) [Gwaltney 2008]; linagliptin (Bl-1356, the proprietary name is Ondero) [Gwaltney 2008]; NVP-DPP728 (potent and selective DPP-4 inhibitor) [Gwaltney 2008]; saxagliptin (the proprietary name is Onglyza) [Gwaltney 2008]; sitagliptin (the proprietary name is Januvia) [Gwaltney 2008]; vildagliptin (the proprietary name is Galvus) [Gwaltney 2008]; PHX1149 (selective DPP4 inhibitor, DPP4 inhibition on day 28 is 53%, 73% and 78% at 24 h after treatment with 100, 200 and 400 mg PHX1149, respectively) [Garcia-Soria 2008]; PF-00734200 (potent, competitive DPP-IV inhibitor, complete inhibition of DPP-IV for over 24 h after treatment with one single dose of 300 mg PF-00734200) [Dai 2008]; alogliptin (nanomolar inhibitor of DPP-4, i.e. 2-[[6-[(3R)-3-amino-1-piperidinyl]-3,4-dihydro-3-methyl-2,4-dioxo-1(2H)-pyrimidinyl]methyl]benzonitrile monobenzoate, exhibits 10000fold selectivity for DPP-4 over the closely related serine proteases DPP-2, DPP-8, DPP-9, fibroblast activation protein/seprase, prolyl endopeptidase, and tryptase) [Lee 2008]; sitagliptin ((2R)-4-oxo-4-[3-(trifluoromethyl)-5,6-dihydro[1,2,4]triazolo[4,3-a]pyrazin-7(8H)-yl]-1-(2,4,5-trifluorophenyl)butan-2-amine) [Lee 2008]

References:
[Tang 2009] Tang, H.K.; Tang, H.Y.; Hsu, S.C.; Chu, Y.R.; Chien, C.H.; Shu, C.H.; Chen, X. Biochemical properties and expression profile of human prolyl dipeptidase DPP9 (2009), Arch. Biochem. Biophys., 485, 120-127.
[Matsuyama-Yokono 2008] Matsuyama-Yokono, A.; Tahara, A.; Nakano, R.; Someya, Y.; Nagase, I.; Hayakawa, M.; Shibasaki, M. ASP8497 is a novel selective and competitive dipeptidyl peptidase-IV inhibitor with antihyperglycemic activity (2008), Biochem. Pharmacol., 76, 98-107.
[Jost 2009] Jost, M.M.; Lamerz, J.; Tammen, H.; Menzel, C.; De Meester, I.; Lambeir, A.M.; Augustyns, K.; Scharpe, S.; Zucht, H.D.; Rose, H.; Juergens, M.; Schulz-Knappe, P.; Budde, P. In vivo profiling of DPP4 inhibitors reveals alterations in collagen metabolism and accumulation of an amyloid peptide in rat plasma (2009), Biochem. Pharmacol., 77, 228-237.
[Eckhardt 2008] Eckhardt, M.; Hauel, N.; Himmelsbach, F.; Langkopf, E.; Nar, H.; Mark, M.; Tadayyon, M.; Thomas, L.; Guth, B.; Lotz, R. 3,5-Dihydro-imidazo[4,5-d]pyridazin-4-ones: a class of potent DPP-4 inhibitors (2008), Bioorg. Med. Chem. Lett., 18, 3158-3162.
[Liang 2008] Liang, G.B.; Qian, X.; Biftu, T.; Singh, S.; Gao, Y.D.; Scapin, G.; Patel, S.; Leiting, B.; Patel, R.; Wu, J.; Zhang, X.; Thornberry, N.A.; Weber, A.E. Discovery of new binding elements in DPP-4 inhibition and their applications in novel DPP-4 inhibitor design (2008), Bioorg. Med. Chem. Lett., 18, 3706-3710.
[Ahn 2008] Ahn, J.H.; Park, W.S.; Jun, M.A.; Shin, M.S.; Kang, S.K.; Kim, K.Y.; Rhee, S.D.; Bae, M.A.; Kim, K.R.; Kim, S.G.; Kim, S.Y.; Sohn, S.K.; Kang, N.S.; Lee, J.O.; Lee, D.H.; Cheon, H.G.; Kim, S.S. Synthesis and biological evaluation of homopiperazine derivatives with beta-aminoacyl group as dipeptidyl peptidase IV inhibitors (2008), Bioorg. Med. Chem. Lett., 18, 6525-6529.
[Ammirati 2009] Ammirati, M.J.; Andrews, K.M.; Boyer, D.D.; Brodeur, A.M.; Danley, D.E.; Doran, S.D.; Hulin, B.; Liu, S.; McPherson, R.K.; Orena, S.J.; Parker, J.C.; Polivkova, J.; Qiu, X.; Soglia, C.B.; Treadway, J.L.; VanVolkenburg, M.A.; Wilder, D.C.; Piotrowski, D.W. (3,3-Difluoro-pyrrolidin-1-yl)-[(2S,4S)-(4-(4-pyrimidin-2-yl)-piperazin-1-yl)-pyrrolidin-2-yl]-methanone: a potent, selective, orally active dipeptidyl peptidase IV inhibitor (2009), Bioorg. Med. Chem. Lett., 19, 1991-1995.
[Hu 2009] Hu, C.X.; Huang, H.; Zhang, L.; Huang, Y.; Shen, Z.F.; Cheng, K.D.; Du, G.H.; Zhu, P. A new screening method based on yeast-expressed human dipeptidyl peptidase IV and discovery of novel inhibitors (2009), Biotechnol. Lett., 31, 979-984.
[Fukushima 2008b] Fukushima, H.; Hiratate, A.; Takahashi, M.; Saito-Hori, M.; Munetomo, E.; Kitano, K.; Saito, H.; Takaoka, Y.; Yamamoto, K. Synthesis and structure-activity relationships of potent 1-(2-substituted-aminoacetyl)-4-fluoro-2-cyanopyrrolidine dipeptidyl peptidase IV inhibitors (2008), Chem. Pharm. Bull., 56, 1110-1117.
[Christopher 2008] Christopher, R.; Covington, P.; Davenport, M.; Fleck, P.; Mekki, Q.A.; Wann, E.R.; Karim, A. Pharmacokinetics, pharmacodynamics, and tolerability of single increasing doses of the dipeptidyl peptidase-4 inhibitor alogliptin in healthy male subjects (2008), Clin. Ther., 30, 513-527.
[Gupta 2009a] Gupta, R.; Walunj, S.S.; Tokala, R.K.; Parsa, K.V.; Singh, S.K.; Pal, M. Emerging drug candidates of dipeptidyl peptidase IV (DPP IV) inhibitor class for the treatment of type 2 diabetes (2009), Curr. Drug Targets, 10, 71-87.
[Pei 2008] Pei, Z. From the bench to the bedside: dipeptidyl peptidase IV inhibitors, a new class of oral antihyperglycemic agents (2008), Curr. Opin. Drug Discov. Devel., 11, 512-532.
[Deacon 2008b] Deacon, C.F. Alogliptin, a potent and selective dipeptidyl peptidase-IV inhibitor for the treatment of type 2 diabetes (2008), Curr. Opin. Investig. Drugs, 9, 402-413.
[Gwaltney 2008] Gwaltney, S.L. Medicinal chemistry approaches to the inhibition of dipeptidyl peptidase IV (2008), Curr. Top. Med. Chem., 8, 1545-1552.
[Garcia-Soria 2008] Garcia-Soria, G.; Gonzalez-Galvez, G.; Argoud, G.M.; Gerstman, M.; Littlejohn, T.W.; Schwartz, S.L.; OFarrell, A.M.; Li, X.; Cherrington, J.M.; Bennett, C.; Guler, H.P. The dipeptidyl peptidase-4 inhibitor PHX1149 improves blood glucose control in patients with type 2 diabetes mellitus (2008), Diabetes Obes. Metab., 10, 293-300.
[Dai 2008] Dai, H.; Gustavson, S.M.; Preston, G.M.; Eskra, J.D.; Calle, R.; Hirshberg, B. Non-linear increase in GLP-1 levels in response to DPP-IV inhibition in healthy adult subjects (2008), Diabetes Obes. Metab., 10, 506-513.
[Lee 2008] Lee, B.; Shi, L.; Kassel, D.B.; Asakawa, T.; Takeuchi, K.; Christopher, R.J. Pharmacokinetic, pharmacodynamic, and efficacy profiles of alogliptin, a novel inhibitor of dipeptidyl peptidase-4, in rats, dogs, and monkeys (2008), Eur. J. Pharmacol., 589, 306-314.
[Boehringer 2010] Boehringer, M.; Fischer, H.; Hennig, M.; Hunziker, D.; Huwyler, J.; Kuhn, B.; Loeffler, B.M.; Luebbers, T.; Mattei, P.; Narquizian, R.; Sebokova, E.; Sprecher, U.; Wessel, H.P. Aryl- and heteroaryl-substituted aminobenzo[a]quinolizines as dipeptidyl peptidase IV inhibitors (2010), Bioorg. Med. Chem. Lett., 20, 1106-1108.
[Wang 2009] Wang, L.; Zhang, B.; Ji, J.; Li, B.; Yan, J.; Zhang, W.; Wu, Y.; Wang, X. Synthesis and evaluation of structurally constrained imidazolidin derivatives as potent dipeptidyl peptidase IV inhibitors (2009), Eur. J. Med. Chem., 44, 3318-3322.